Guanine nucleotide-binding protein alpha-beta-gamma

Organism: Homo sapiens

Reactions catalysed
Guanosine triphosphate => Guanosine diphosphate
5-hydroxytryptamine receptor 4 + Guanosine triphosphate => 5-hydroxytryptamine receptor 4 + Guanosine diphosphate + Guanine nucleotide-binding protein gamma-beta + Guanine nucleotide-binding protein alpha
Adrenocorticotropic hormone receptor + Guanosine triphosphate => Adrenocorticotropic hormone receptor + Guanine nucleotide-binding protein alpha + Guanine nucleotide-binding protein gamma-beta + Guanosine diphosphate
Adenosine receptor A2a + Guanosine triphosphate => Adenosine receptor A2a + Guanosine diphosphate + Guanine nucleotide-binding protein gamma-beta + Guanine nucleotide-binding protein alpha
Histamine H2 receptor + Guanosine triphosphate => Guanosine diphosphate + Guanine nucleotide-binding protein alpha + Guanine nucleotide-binding protein gamma-beta + Histamine H2 receptor
D(1A) dopamine receptor + Guanosine triphosphate => Guanosine diphosphate + D(1A) dopamine receptor + Guanine nucleotide-binding protein alpha + Guanine nucleotide-binding protein gamma-beta
Adenosine receptor A2b + Guanosine triphosphate => Adenosine receptor A2b + Guanosine diphosphate + Guanine nucleotide-binding protein gamma-beta + Guanine nucleotide-binding protein alpha
Lutropin-choriogonadotropic hormone receptor + Guanosine triphosphate => Guanine nucleotide-binding protein alpha + Lutropin-choriogonadotropic hormone receptor + Guanosine diphosphate + Guanine nucleotide-binding protein gamma-beta
Prostacyclin receptor + Guanosine triphosphate => Prostacyclin receptor + Guanosine diphosphate + Guanine nucleotide-binding protein alpha + Guanine nucleotide-binding protein gamma-beta
5-hydroxytryptamine receptor 7 + Guanosine triphosphate => 5-hydroxytryptamine receptor 7 + Guanosine diphosphate + Guanine nucleotide-binding protein gamma-beta + Guanine nucleotide-binding protein alpha
5-hydroxytryptamine receptor 6 + Guanosine triphosphate => 5-hydroxytryptamine receptor 6 + Guanosine diphosphate + Guanine nucleotide-binding protein gamma-beta + Guanine nucleotide-binding protein alpha

Reactions it takes part in
Guanine nucleotide-binding protein alpha-beta-gamma + Guanosine triphosphate + Guanosine diphosphate + G protein-coupled receptor => Guanosine diphosphate + Guanosine triphosphate + Gαs
Guanine nucleotide-binding protein alpha-beta-gamma + Guanosine diphosphate + Guanosine triphosphate + G protein-coupled receptor => Guanosine triphosphate + Guanosine diphosphate + Gαs + Adenylate Cyclase 

Regulation
Guanine nucleotide-binding protein alpha-beta-gamma activates (+) Guanine nucleotide-binding protein gamma-beta
Gαs activates (+) Guanine nucleotide-binding protein alpha-beta-gamma
Beta-1 adrenergic receptor activates (+) Guanine nucleotide-binding protein alpha-beta-gamma

Subunits
Guanine nucleotide-binding protein G(s) subunit alpha isoforms short (GNAS, UniProt P63092). Guanine nucleotide-binding proteins (G proteins) are involved as modulators or transducers in various transmembrane signaling systems. The G(s) protein is involved in hormonal regulation of adenylate cyclase:it activates the cyclase in response to beta-adrenergic stimuli
Guanine nucleotide-binding protein G(T) subunit gamma-T1 (GNGT1, UniProt P63211). Guanine nucleotide-binding proteins (G proteins) are involved as a modulator or transducer in various transmembrane signaling systems. The beta and gamma chains are required for the GTPase activity, for replacement of GDP by GTP, and for G protein-effector interaction.
Guanine nucleotide-binding protein G(I)/G(S)/G(T) subunit beta-1 (GNB1, UniProt P62873). Guanine nucleotide-binding proteins (G proteins) are involved as a modulator or transducer in various transmembrane signaling systems. The beta and gamma chains are required for the GTPase activity, for replacement of GDP by GTP, and for G protein-effector interaction.